Regulon: alsR regulon
Species: Bacillus subtilis 168
Database: CoryneRegNet 7
Regulator gene: BSU_36020, transcriptional regulator controlling alsSD, ictEP expression (LysR family)

Targets (1):
Operon starting at BSU_36010
  - alsS (BSU_36010), alpha-acetolactate synthase: experimental (DBTBS), PMID 7685336
